MNXR95507: N-acetyllactosaminide beta-1,3-N-acetylglucosaminyltransferase, Golgi apparatus

Reaction: UDP (MNXM1102128) + Keratan sulfate I biosynthesis, precursor 22 (MNXM11959) = UDP-N-acetyl-alpha-D-glucosamine (MNXM1104529) + Keratan sulfate I biosynthesis, precursor 21 (MNXM11958)
Not balanced or not checked.
Compounds:
- UDP (MNXM1102128; chebi:58223), C9H11N2O12P2, charge -3, SMILES O=C1C=CN([C@@H]2O[C@H](COP(=O)([O-])OP(=O)([O-])[O-])[C@@H](O)[C@H]2O)C(=O)N1
- Keratan sulfate I biosynthesis, precursor 22 (MNXM11959; biggM:ksi_pre22)
- UDP-N-acetyl-alpha-D-glucosamine (MNXM1104529; chebi:57705), C17H25N3O17P2, charge -2, SMILES CC(=O)N[C@H]1[C@@H](OP(=O)([O-])OP(=O)([O-])OC[C@H]2O[C@@H](N3C=CC(=O)NC3=O)[C@H](O)[C@@H]2O)O[C@H](CO)[C@@H](O)[C@@H]1O
- Keratan sulfate I biosynthesis, precursor 21 (MNXM11958; biggM:ksi_pre21)

The same reaction in each source database:
- BiGG AG13T11g (N-acetyllactosaminide beta-1,3-N-acetylglucosaminyltransferase, Golgi apparatus): H+ + Keratan sulfate I biosynthesis, precursor 22 + UDP C9H11N2O12P2 = Keratan sulfate I biosynthesis, precursor 21 + UDP-N-acetyl-D-glucosamine
